MNXR100707: Heparan-N-sulfatase, lysosomal

Reaction: Heparan sulfate, degradation product 12 (MNXM11756) + H2O (WATER) = Heparan sulfate, degradation product 13 (MNXM11757) + sulfate (MNXM58)
Not balanced or not checked.

The same reaction in each source database:
- BiGG HS3ly (Heparan-N-sulfatase, lysosomal): H+ + Heparan sulfate, degradation product 13 + Sulfate = H2O H2O + Heparan sulfate, degradation product 12
